Caption: Hypothetical model illustrating the actions of hirsutenone (HIR) and CDDP in chemoresistant OVCA. Although many further aspects remain to be determined, the PI3K/Akt pathway is known to be frequently overexpressed and XIAP stabilized at high levels in chemoresistant OVCA (). A, Akt appears to inhibit apoptosis by stabilizing both XIAP and MDM2 at the protein level via direct phosphorylation of these proteins (, ). B, hirsutenone suppresses Akt function by inhibiting PI3K and induces degradation of XIAP and MDM2. C, in the presence of CDDP, hirsutenone further enhances p53 activation, down-regulates XIAP and MDM2 content, and facilitates AIF nuclear translocation, the latter possibly through direct action of p53 at the mitochondrial level ().
Paper: The Diarylheptanoid Hirsutenone Sensitizes Chemoresistant Ovarian Cancer Cells to Cisplatin via Modulation of Apoptosis-inducing Factor and X-linked Inhibitor of Apoptosis. Lee Farrand, et al. J Biol Chem. 2014 Jan 17;289(3):1723-1731. PMC3894349, F8
Pathway figure: Hypothetical model illustrating the actions of hirsutenone (HIR) and CDDP in chemoresistant OVCA
